Ortholog: adhesion G protein-coupled receptor B2
KEGG ortholog K04597
Symbol: ADGRB2, BAI2

Functional classification
* KEGG Orthology (KO) > Brite Hierarchies > Protein families: metabolism > Peptidases and inhibitors
* KEGG Orthology (KO) > Brite Hierarchies > Protein families: signaling and cellular processes > G protein-coupled receptors
* Peptidases and inhibitors > Mixed peptidases > Family P2
* G protein-coupled receptors > Adhesion receptor family > Brain-specific angiogenesis inhibitor (BAI)

Genes in model organisms
* Homo sapiens (human): ADGRB2
* Mus musculus (house mouse): Adgrb2
* Rattus norvegicus (rat): Adgrb2
* Danio rerio (zebrafish): adgrb2

Cross-references
* TC: 9.A.14.6.6

References
* Shiratsuchi T et al. Cloning and characterization of BAI2 and BAI3, novel genes homologous to brain-specific angiogenesis inhibitor 1 (BAI1). Cytogenet Cell Genet 79:103-8 (1997) PMID:9533023
